RHEA:54048: 4-epi-cubebol synthase

Enzyme classification: EC 4.2.3.170, 4-epi-cubebol synthase
Equation: (2E,6E)-farnesyl diphosphate + H2O = 4-epi-cubebol + diphosphate
Participants:
- (2E,6E)-farnesyl diphosphate [2-trans,6-trans-farnesyl diphosphate(3−)]: CHEBI:175763; formula C15H25O7P2, charge -3; SMILES CC(C)=CCC/C(C)=C/CC/C(C)=C/COP(=O)([O-])OP(=O)([O-])[O-]
- H2O [water]: CHEBI:15377; formula H2O, charge 0; SMILES O
- 4-epi-cubebol [(+)-4-epi-cubebol]: CHEBI:138041; formula C15H26O, charge 0; SMILES CC(C)[C@H]1CC[C@H](C)[C@]23CC[C@](C)(O)[C@H]2[C@H]13
- diphosphate [diphosphate(3−)]: CHEBI:33019; formula HO7P2, charge -3; SMILES O=P([O-])([O-])OP(=O)([O-])O
Reaction SMILES (left to right): CC(C)=CCC/C(C)=C/CC/C(C)=C/COP(=O)([O-])OP(=O)([O-])[O-].[H]O[H]>>[H][C@@]12[C@@H](C(C)C)CC[C@H](C)[C@@]13CC[C@](C)(O)[C@@]23[H].O=P([O-])([O-])OP(=O)([O-])O
Status: approved, chemically balanced.
Cross-references: MetaCyc RXN-18824; KEGG R11835

Enzymes curated in Swiss-Prot (1 proteins, 1 organisms):
- Streptosporangium roseum (strain ATCC 12428 / DSM 43021 / JCM 3005 / KCTC 9067 / NCIMB 10171 / NRRL 2505 / NI 9100): Sros_6866, 4-epi-cubebol synthase ((2E,6E)-farnesyl diphosphate cyclizing) (D2B747; experimental; PMID:27666571, PMID:27829890)

Literature: PMID:27666571, PMID:27829890
